Synthetic Methods for the Preparation of Conformationally Restricted Analogues of Nicotine
PMC8706964
